dimethylallyl-diphosphate:lolitriol dimethylallyl-O-transferase
KEGG reaction R10370

## Equation
Lolitriol + Dimethylallyl diphosphate <=> Lolitrem E + Diphosphate

## Compounds
* Diphosphate (C00013, H4P2O7)
* Dimethylallyl diphosphate (C00235, C5H12O7P2)
* Lolitriol (C20548, C37H49NO7)
* Lolitrem E (C20550, C42H57NO7)

## Substrate-product pairs
* Lolitriol / Lolitrem E (RC03241)

## Pathways
* Indole diterpene alkaloid biosynthesis (map00403)
* Biosynthesis of secondary metabolites (map01110)

## Enzymes
* (EC 2.5.1.-)

## Orthologs
* dimethylallyldiphosphate transferase (LTMF, K18396)

## Comment
* dimethylallyl diphosphate transferase, LtmF
